MNXR104689: Triacylglycerol acylhydrolase (18:1(11Z)/18:1(9Z)/16:0)

Reaction: hexadecanoate + 1,2-Diacyl-sn-glycerol (1-(11Z)-octadecenoyl,2-(9Z)-octadecenoyl, 18:1(11Z)/18:1(9Z)) = Triacylglycerol (18:1(11Z)/18:1(9Z)/16:0) + H2O
Not balanced or not checked.
Compounds:
- hexadecanoate (MNXM108; chebi:7896), C16H31O2, charge -1, SMILES CCCCCCCCCCCCCCCC(=O)[O-]
- 1,2-Diacyl-sn-glycerol (1-(11Z)-octadecenoyl,2-(9Z)-octadecenoyl, 18:1(11Z)/18:1(9Z)) (MNXM145566; biggM:12dgr18111Z1819Z)
- Triacylglycerol (18:1(11Z)/18:1(9Z)/16:0) (MNXM728756; biggM:tag18111Z1819Z160)
- H2O (WATER; mnx:WATER), H2O, charge 0, SMILES [H]O[H]

The same reaction in each source database:
- BiGG TAGAH18111Z1819Z160 (Triacylglycerol acylhydrolase (18:1(11Z)/18:1(9Z)/16:0)): H+ + Hexadecanoate (n-C16:0) + 1,2-Diacyl-sn-glycerol (1-(11Z)-octadecenoyl,2-(9Z)-octadecenoyl, 18:1(11Z)/18:1(9Z)) = H2O H2O + Triacylglycerol (18:1(11Z)/18:1(9Z)/16:0)
